A KEGG organism pathway
Organism: Homo sapiens (human) (Eukaryotes > Animals > Mammals > Primates)

[Interactions and regulation]
C2 activates C3.
C3 activates C3AR1.
C3AR1 indirectly activates NFKB1/RELA.
NFKB1/RELA has lost its interaction with NFKBIA.
NFKB1/RELA induces expression of TNF, IL1B, IL6, IL12A/IL12B and CXCL8.
C4A/C4B activates C3.
C5 activates C5AR1.
C5AR1 indirectly activates NFKB1/RELA.
CD14 activates TLR4.
TLR4 activates the complex of MYD88 + TIRAP.
Ethanol activates C1QA/C1QB/C1QC.
Ethanol indirectly activates IL17A.
IL17A activates the complex of IL17RA + IL17RC.
The complex of IL17RA + IL17RC indirectly activates NFKBIA.
The complex of LY96 + TLR4 activates TICAM1.
TICAM1 activates the complex of TRAF3 + TRAF6.
MYD88 activates the complex of IRAK1 + IRAK4.
The complex of IRAK1 + IRAK4 activates TRAF6.
TRAF6 activates the complex of MAP3K7 + TAB1 + TAB2.
The complex of MAP3K7 + TAB1 + TAB2 activates CHUK/IKBKB/IKBKG by phosphorylation.
CHUK/IKBKB/IKBKG phosphorylates NFKBIA.
TRAF3 activates the complex of TBK1 + IKBKE.
The complex of TBK1 + IKBKE activates IRF3 by phosphorylation.
IRF3 induces expression of IFNA1 group (IFNA1, IFNA2, IFNA4, IFNA5, IFNA6, IFNA7, IFNA8, IFNA10, IFNA13, IFNA14, IFNA16, IFNA17, IFNA21) and IFNB1.
NFKB1/RELA induces expression of CXCL1/CXCL2/CXCL3.
FASLG activates FAS.
FAS activates FADD.
FADD activates CASP8.
CASP8 activates CASP3.
TNF activates TNFRSF1A.
TNFRSF1A activates the complex of FADD + TRADD and the complex of RIPK1 + TRADD.
TNFRSF1A indirectly activates SREBF1.
The complex of FADD + TRADD activates CASP8.
The complex of RIPK1 + TRADD activates the complex of MAP3K7 + TAB3 + TAB2.
The complex of MAP3K7 + TAB3 + TAB2 activates CHUK/IKBKB/IKBKG by phosphorylation.
SREBF1 indirectly activates SREBF1.
SREBF1 induces expression of FASN, ACACA, SCD/SCD5 and LPIN1/LPIN3/LPIN2.
LPIN1/LPIN3/LPIN2 activates the complex of PPARA + PPARGC1A.
LPIN1/LPIN3/LPIN2 inhibits SREBF1.
The complex of PPARA + PPARGC1A induces expression of CPT1A, ACADVL, ACADM, ACOX1/ACOX3 and FABP1.
ADIPOQ activates ADIPOR1/ADIPOR2.
ADIPOR1/ADIPOR2 indirectly activates Calcium cation.
Calcium cation activates CAMKK2.
CAMKK2 activates PRKAG2 group (PRKAG2, PRKAG3, PRKAA1, PRKAA2, PRKAB1, PRKAB2, PRKAG1) by phosphorylation.
PRKAG2 group activates PPARGC1A and MLYCD by phosphorylation.
PRKAG2 group inhibits ACACB and ACACA by phosphorylation.
PRKAG2 group activates NAD+.
PRKAG2 group indirectly inhibits SREBF1.
NAD+ activates SIRT1.
Ethanol indirectly activates MIR217.
Ethanol indirectly inhibits ADIPOR1/ADIPOR2 and PRKAG2 group.
Ethanol activates NOX4.
MIR217 indirectly inhibits SIRT1 and TRA2A/TRA2B.
TRA2A/TRA2B activates LPIN1/LPIN3/LPIN2.
NOX4 activates Reactive oxygen species.
Reactive oxygen species inhibits AKT3/AKT1/AKT2.
Reactive oxygen species activates MAP3K5, MAP2K3/MAP2K6 and MAP3K14.
MAP3K5 activates MAP2K7/MAP2K4.
MAP2K7/MAP2K4 activates MAPK8/MAPK9/MAPK10 by phosphorylation.
AKT3/AKT1/AKT2 activates CTNNB1 by phosphorylation.
AKT3/AKT1/AKT2 inhibits GSK3B by phosphorylation.
GSK3B inhibits CTNNB1 by phosphorylation.
CTNNB1 activates LEF1 group (LEF1, TCF7, TCF7L2, TCF7L1).
LEF1 group induces expression of CCND1.
MAP2K3/MAP2K6 activates MAPK14 group (MAPK14, MAPK11, MAPK13, MAPK12).
MAP3K14 activates CHUK/IKBKB/IKBKG.
NFKBIA has lost its interaction with NFKB1/RELA.
Acetaldehyde indirectly inhibits PRKAG2 group.
Malonyl-CoA inhibits CPT1C/CPT1A/CPT1B.
Reactive oxygen species indirectly inhibits PRKAG2 group.

[Genes]
AKT3 (10000): AKT serine/threonine kinase 3 [K04456; EC 2.7.11.1]
C4B_2 (100293534): complement component 4B (Chido/Rodgers blood group), copy 2 [K03989]
TAB1 (10454): TGF-beta activated kinase 1 (MAP3K7) binding protein 1 [K04403]
CAMKK2 (10645): calcium/calmodulin dependent protein kinase kinase 2 [K07359; EC 2.7.11.17]
PPARGC1A (10891): PPARG coactivator 1 alpha [K07202]
C4A_2 (110384692): 6p21.33 complement C4A (Rodgers blood group)-like [K03989]
TIRAP (114609): TIR domain containing adaptor protein [K05403]
CHUK (1147): component of inhibitor of nuclear factor kappa B kinase complex [K04467; EC 2.7.11.10]
ADH1A (124): alcohol dehydrogenase 1A (class I), alpha polypeptide [K13951; EC 1.1.1.1]
ADH1B (125): alcohol dehydrogenase 1B (class I), beta polypeptide [K13951; EC 1.1.1.1]
ADH1C (126): alcohol dehydrogenase 1C (class I), gamma polypeptide [K13951; EC 1.1.1.1]
CPT1C (126129): carnitine palmitoyltransferase 1C [K08765, K19524; EC 2.3.1.21, 2.3.1.21]
ADH4 (127): alcohol dehydrogenase 4 (class II), pi polypeptide [K13980; EC 1.1.1.1]
ADH5 (128): alcohol dehydrogenase 5 (class III), chi polypeptide [K00121; EC 1.1.1.284, 1.1.1.1]
ADH6 (130): alcohol dehydrogenase 6 (class V) [K13952; EC 1.1.1.1]
ADH7 (131): alcohol dehydrogenase 7 (class IV), mu or sigma polypeptide [K13951; EC 1.1.1.1]
CPT1A (1374): carnitine palmitoyltransferase 1A [K08765; EC 2.3.1.21]
CPT1B (1375): carnitine palmitoyltransferase 1B [K08765, K19523; EC 2.3.1.21, 2.3.1.21]
MAPK14 (1432): mitogen-activated protein kinase 14 [K04441; EC 2.7.11.24]
TICAM1 (148022): TIR domain containing adaptor molecule 1 [K05842]
CTNNB1 (1499): catenin beta 1 [K02105]
CYP2E1 (1571): cytochrome P450 family 2 subfamily E member 1 [K07415; EC 1.14.14.-]
AKT1 (207): AKT serine/threonine kinase 1 [K04456; EC 2.7.11.1]
AKT2 (208): AKT serine/threonine kinase 2 [K04456; EC 2.7.11.1]
FABP1 (2168): fatty acid binding protein 1 [K08750]
ALDH2 (217): aldehyde dehydrogenase 2 family member [K00128; EC 1.2.1.3]
ALDH1B1 (219): aldehyde dehydrogenase 1 family member B1 [K00128; EC 1.2.1.3]
FASN (2194): fatty acid synthase [K00665; EC 2.3.1.85]
ALDH9A1 (223): aldehyde dehydrogenase 9 family member A1 [K00149; EC 1.2.1.47, 1.2.1.3]
ALDH3A2 (224): aldehyde dehydrogenase 3 family member A2 [K00128; EC 1.2.1.3]
FOXO1 (2308): forkhead box O1 [K07201]
FOXO3 (2309): forkhead box O3 [K09408]
TAB2 (23118): TGF-beta activated kinase 1 (MAP3K7) binding protein 2 [K04404]
LPIN1 (23175): lipin 1 [K15728; EC 3.1.3.4]
SIRT1 (23411): sirtuin 1 [K11411; EC 2.3.1.286]
MLYCD (23417): malonyl-CoA decarboxylase [K01578; EC 4.1.1.9]
LY96 (23643): lymphocyte antigen 96 [K05400]
IL17RA (23765): interleukin 17 receptor A [K05164]
TAB3 (257397): TGF-beta activated kinase 1 (MAP3K7) binding protein 3 [K12793]
TBK1 (29110): TANK binding kinase 1 [K05410; EC 2.7.11.10]
CXCL1 (2919): C-X-C motif chemokine ligand 1 [K05505]
CXCL2 (2920): C-X-C motif chemokine ligand 2 [K05505]
CXCL3 (2921): C-X-C motif chemokine ligand 3 [K05505]
GSK3B (2932): glycogen synthase kinase 3 beta [K03083; EC 2.7.11.26]
TRA2A (29896): transformer 2 alpha homolog [K12897]
ACACA (31): acetyl-CoA carboxylase alpha [K11262; EC 6.4.1.2, 6.3.4.14, 2.1.3.15]
ACACB (32): acetyl-CoA carboxylase beta [K01946, K11262; EC 6.4.1.2, 6.3.4.14, 2.1.3.15, 6.4.1.2, 6.3.4.14, 2.1.3.15]
ACADM (34): acyl-CoA dehydrogenase medium chain [K00249; EC 1.3.8.7]
IFNA1 (3439): interferon alpha 1 [K05414]
IFNA2 (3440): interferon alpha 2 [K05414]
IFNA4 (3441): interferon alpha 4 [K05414]
IFNA5 (3442): interferon alpha 5 [K05414]
IFNA6 (3443): interferon alpha 6 [K05414]
IFNA7 (3444): interferon alpha 7 [K05414]
IFNA8 (3445): interferon alpha 8 [K05414]
IFNA10 (3446): interferon alpha 10 [K05414]
IFNA13 (3447): interferon alpha 13 [K05414]
IFNA14 (3448): interferon alpha 14 [K05414]
IFNA16 (3449): interferon alpha 16 [K05414]
IFNA17 (3451): interferon alpha 17 [K05414]
IFNA21 (3452): interferon alpha 21 [K05414]
IFNB1 (3456): interferon beta 1 [K05415]
FAS (355): Fas cell surface death receptor [K04390]
IKBKB (3551): inhibitor of nuclear factor kappa B kinase subunit beta [K07209; EC 2.7.11.10]
IL1B (3553): interleukin 1 beta [K04519]
FASLG (356): Fas ligand [K04389]
IL6 (3569): interleukin 6 [K05405]
CXCL8 (3576): C-X-C motif chemokine ligand 8 [K10030]
IL12A (3592): interleukin 12A [K05406]
IL12B (3593): interleukin 12B [K05425]
IL17A (3605): interleukin 17A [K05489]
IRAK1 (3654): interleukin 1 receptor associated kinase 1 [K04730; EC 2.7.11.1]
IRF3 (3661): interferon regulatory factor 3 [K05411]
ACADVL (37): acyl-CoA dehydrogenase very long chain [K09479; EC 1.3.8.9]
LBP (3929): lipopolysaccharide binding protein [K05399]
MIR217 (406999): microRNA 217 [K17125]
MAP3K5 (4217): mitogen-activated protein kinase kinase kinase 5 [K04426; EC 2.7.11.25]
MYD88 (4615): MYD88 innate immune signal transduction adaptor [K04729]
NFKB1 (4790): nuclear factor kappa B subunit 1 [K02580]
NFKBIA (4792): NFKB inhibitor alpha [K04734]
ALDH7A1 (501): aldehyde dehydrogenase 7 family member A1 [K14085; EC 1.2.1.31, 1.2.1.8, 1.2.1.3]
NOX4 (50507): NADPH oxidase 4 [K21423; EC 1.6.3.-]
ACOX1 (51): acyl-CoA oxidase 1 [K00232; EC 1.3.3.6]
ADIPOR1 (51094): adiponectin receptor 1 [K07297]
IRAK4 (51135): interleukin 1 receptor associated kinase 4 [K04733; EC 2.7.11.1]
LEF1 (51176): lymphoid enhancer binding factor 1 [K04492]
PRKAG2 (51422): protein kinase AMP-activated non-catalytic subunit gamma 2 [K07200]
PRKAG3 (53632): protein kinase AMP-activated non-catalytic subunit gamma 3 [K07200]
PPARA (5465): peroxisome proliferator activated receptor alpha [K07294]
PRKAA1 (5562): protein kinase AMP-activated catalytic subunit alpha 1 [K07198; EC 2.7.11.31]
PRKAA2 (5563): protein kinase AMP-activated catalytic subunit alpha 2 [K07198; EC 2.7.11.31]
PRKAB1 (5564): protein kinase AMP-activated non-catalytic subunit beta 1 [K07199]
PRKAB2 (5565): protein kinase AMP-activated non-catalytic subunit beta 2 [K07199]
PRKAG1 (5571): protein kinase AMP-activated non-catalytic subunit gamma 1 [K07200]
MAPK8 (5599): mitogen-activated protein kinase 8 [K04440; EC 2.7.11.24]
MAPK11 (5600): mitogen-activated protein kinase 11 [K04441; EC 2.7.11.24]
MAPK9 (5601): mitogen-activated protein kinase 9 [K04440; EC 2.7.11.24]
MAPK10 (5602): mitogen-activated protein kinase 10 [K04440; EC 2.7.11.24]
MAPK13 (5603): mitogen-activated protein kinase 13 [K04441; EC 2.7.11.24]
MAP2K3 (5606): mitogen-activated protein kinase kinase 3 [K04432; EC 2.7.12.2]
MAP2K6 (5608): mitogen-activated protein kinase kinase 6 [K04433; EC 2.7.12.2]
MAP2K7 (5609): mitogen-activated protein kinase kinase 7 [K04431; EC 2.7.12.2]
CCND1 (595): cyclin D1 [K04503]
RELA (5970): RELA proto-oncogene, NF-kB subunit [K04735]
MAPK12 (6300): mitogen-activated protein kinase 12 [K04441; EC 2.7.11.24]
SCD (6319): stearoyl-CoA desaturase [K00507; EC 1.14.19.1]
MAP2K4 (6416): mitogen-activated protein kinase kinase 4 [K04430; EC 2.7.12.2]
TRA2B (6434): transformer 2 beta homolog [K12897]
LPIN3 (64900): lipin 3 [K15728; EC 3.1.3.4]
SREBF1 (6720): sterol regulatory element binding transcription factor 1 [K07197]
MAP3K7 (6885): mitogen-activated protein kinase kinase kinase 7 [K04427; EC 2.7.11.25]
TCF7 (6932): transcription factor 7 [K02620]
TCF7L2 (6934): transcription factor 7 like 2 [K04491]
TLR4 (7099): toll like receptor 4 [K10160]
C1QA (712): complement C1q A chain [K03986]
TNF (7124): tumor necrosis factor [K03156]
C1QB (713): complement C1q B chain [K03987]
TNFRSF1A (7132): TNF receptor superfamily member 1A [K03158]
C1QC (714): complement C1q C chain [K03988]
C2 (717): complement C2 [K01332; EC 3.4.21.43]
C3 (718): complement C3 [K03990]
TRAF3 (7187): TNF receptor associated factor 3 [K03174]
TRAF6 (7189): TNF receptor associated factor 6 [K03175; EC 2.3.2.27]
C3AR1 (719): complement C3a receptor 1 [K04009]
C4A (720): complement C4A (Chido/Rodgers blood group) [K03989]
C4B (721): complement C4B (Chido/Rodgers blood group) [K03989]
C5 (727): complement C5 [K03994]
C5AR1 (728): complement C5a receptor 1 [K04010]
ADIPOR2 (79602): adiponectin receptor 2 [K07297]
SCD5 (79966): stearoyl-CoA desaturase 5 [K00507; EC 1.14.19.1]
ACOX3 (8310): acyl-CoA oxidase 3, pristanoyl [K00232; EC 1.3.3.6]
TCF7L1 (83439): transcription factor 7 like 1 [K04490]
CASP3 (836): caspase 3 [K02187; EC 3.4.22.56]
CASP8 (841): caspase 8 [K04398; EC 3.4.22.61]
IL17RC (84818): interleukin 17 receptor C [K05166]
IKBKG (8517): inhibitor of nuclear factor kappa B kinase regulatory subunit gamma [K07210]
TRADD (8717): TNFRSF1A associated via death domain [K03171]
RIPK1 (8737): receptor interacting serine/threonine kinase 1 [K02861; EC 2.7.11.1]
FADD (8772): Fas associated via death domain [K02373]
MAP3K14 (9020): mitogen-activated protein kinase kinase kinase 14 [K04466; EC 2.7.11.25]
CD14 (929): CD14 molecule [K04391]
ADIPOQ (9370): adiponectin, C1Q and collagen domain containing [K07296]
IKBKE (9641): inhibitor of nuclear factor kappa B kinase subunit epsilon [K07211; EC 2.7.11.10]
LPIN2 (9663): lipin 2 [K15728; EC 3.1.3.4]

[Compounds on the reference map, across all species]
NAD+; NADPH; NADP+; Acetyl-CoA; Acetate; Acyl-CoA; Calcium cation; Malonyl-CoA; Acetaldehyde; Ethanol; Reactive oxygen species

The pathway described above: Alcoholic liver disease - Homo sapiens (human)
KEGG pathway hsa04936
Class: Human Diseases > Endocrine and metabolic disease

Alcoholic liver disease (ALD) refers to the damages to the liver and its functions due to alcohol overconsumption. It ranges from simple steatosis to steatohepatitis, cirrhosis, and even hepatocellular carcinoma. Alcohol consumption promotes liver inflammation by increasing the translocation of gut-derived endotoxins to the portal circulation and activating Kupffer cells to produce TNF-alpha through the LPS/Toll like receptor (TLR) 4 pathways. TNF-alpha induces hepatocellular damage. When alcohol intake is chronic and heavy, steatosis is caused via generation of acetaldehyde, reactive oxygen species (ROS) and ER stress. ROS inhibits key hepatic transcriptional regulators such as AMP-activated kinase (AMPK) and peroxisome proliferator-activated receptor alpha (PPAR-alpha), which are responsible for fatty acid oxidation and export via ACC and CPT-1. The blockade of AMPK also leads to overexpression of SREBP-1, resulting in an increase of de novo lipogenesis. Moreover, excessive intracellular ROS production induced by ethanol and its metabolite have a critical role in ethanol-induced apoptosis, which may be the critical process in the exacerbation of ALD. It is inferred that the apoptotic signal derived from ROS that was produced by NOX, is mainly transduced through the JNK and p38 MAPK pathways.

[Diseases]
Alcoholic liver disease (H02516)

[Drugs]
Denifanstat (USAN/INN)

[Related pathways]
Fatty acid biosynthesis; Fatty acid degradation; Biosynthesis of unsaturated fatty acids; Spliceosome; MAPK signaling pathway; NF-kappa B signaling pathway; AMPK signaling pathway; Apoptosis; Wnt signaling pathway; Complement and coagulation cascades; Toll-like receptor signaling pathway; IL-17 signaling pathway; TNF signaling pathway; Adipocytokine signaling pathway; Alcoholism; Hepatocellular carcinoma

[References]
Louvet A and Mathurin P. Alcoholic liver disease: mechanisms of injury and targeted treatment. Nat Rev Gastroenterol Hepatol 12:231-42 (2015) doi:10.1038/nrgastro.2015.35
Gao B and Bataller R. Alcoholic liver disease: pathogenesis and new therapeutic targets. Gastroenterology 141:1572-85 (2011) doi:10.1053/j.gastro.2011.09.002
Magdaleno F et al. Key Events Participating in the Pathogenesis of Alcoholic Liver Disease. Biomolecules 7:9 (2017) doi:10.3390/biom7010009
Lucey MR et al. Alcoholic hepatitis. N Engl J Med 360:2758-69 (2009) doi:10.1056/NEJMra0805786
Nagy LE et al. Linking Pathogenic Mechanisms of Alcoholic Liver Disease With Clinical Phenotypes. Gastroenterology 150:1756-68 (2016) doi:10.1053/j.gastro.2016.02.035
Fujii H and Kawada N. Fibrogenesis in alcoholic liver disease. World J Gastroenterol 20:8048-54 (2014) doi:10.3748/wjg.v20.i25.8048
Kim MS et al. Optimal management for alcoholic liver disease: Conventional medications, natural therapy or combination? World J Gastroenterol 22:8-23 (2016) doi:10.3748/wjg.v22.i1.8
You M and Crabb DW. Recent advances in alcoholic liver disease II. Minireview: molecular mechanisms of alcoholic fatty liver. Am J Physiol Gastrointest Liver Physiol 287:G1-6 (2004) doi:10.1152/ajpgi.00056.2004
Nagy LE. The Role of Innate Immunity in Alcoholic Liver Disease. Alcohol Res 37:237-50 (2015)
Gao B et al. Innate immunity in alcoholic liver disease. Am J Physiol Gastrointest Liver Physiol 300:G516-25 (2011) doi:10.1152/ajpgi.00537.2010
Wang HJ et al. Inflammation in alcoholic liver disease. Annu Rev Nutr 32:343-68 (2012) doi:10.1146/annurev-nutr-072610-145138
McCullough RL et al. Complement Factor D protects mice from ethanol-induced inflammation and liver injury. Am J Physiol Gastrointest Liver Physiol 315:G66-G79 (2018) doi:10.1152/ajpgi.00334.2017
Kawaratani H et al. The effect of inflammatory cytokines in alcoholic liver disease. Mediators Inflamm 2013:495156 (2013) doi:10.1155/2013/495156
Szabo G and Bala S. Alcoholic liver disease and the gut-liver axis. World J Gastroenterol 16:1321-9 (2010) doi:10.3748/wjg.v16.i11.1321
Kawaratani H et al. Therapeutic strategies for alcoholic liver disease: Focusing on inflammation and fibrosis (Review). Int J Mol Med 40:263-270 (2017) doi:10.3892/ijmm.2017.3015
Roh YS and Seki E. Toll-like receptors in alcoholic liver disease, non-alcoholic steatohepatitis and carcinogenesis. J Gastroenterol Hepatol 28 Suppl 1:38-42 (2013) doi:10.1111/jgh.12019
Rogers CQ et al. Adiponectin and alcoholic fatty liver disease. IUBMB Life 60:790-7 (2008) doi:10.1002/iub.124
You M et al. Signal Transduction Mechanisms of Alcoholic Fatty Liver Disease: Emer ging Role of Lipin-1. Curr Mol Pharmacol 10:226-236 (2017) doi:10.2174/1874467208666150817112109
You M et al. Sirtuin 1 signaling and alcoholic fatty liver disease. Hepatobiliary Surg Nutr 4:88-100 (2015) doi:10.3978/j.issn.2304-3881.2014.12.06
Ren R et al. Emerging Roles of SIRT1 in Alcoholic Liver Disease. Int J Biol Sci 16:3174-3183 (2020) doi:10.7150/ijbs.49535
Purohit V et al. Molecular mechanisms of alcoholic fatty liver. Alcohol Clin Exp Res 33:191-205 (2009) doi:10.1111/j.1530-0277.2008.00827.x
Hyun J et al. Pathophysiological Aspects of Alcohol Metabolism in the Liver. Int J Mol Sci 22:5717 (2021) doi:10.3390/ijms22115717
Combs TP and Marliss EB. Adiponectin signaling in the liver. Rev Endocr Metab Disord 15:137-47 (2014) doi:10.1007/s11154-013-9280-6
Ceni E et al. Pathogenesis of alcoholic liver disease: role of oxidative metabolism. World J Gastroenterol 20:17756-72 (2014) doi:10.3748/wjg.v20.i47.17756
Kong LZ et al. Pathogenesis, Early Diagnosis, and Therapeutic Management of Alcoholic Liver Disease. Int J Mol Sci 20:E2712 (2019) doi:10.3390/ijms20112712
Ohashi K et al. Alcoholic liver disease: A current molecular and clinical perspective. Liver Res 2:161-172 (2018) doi:10.1016/j.livres.2018.11.002
You M and Arteel GE. Effect of ethanol on lipid metabolism. J Hepatol 70:237-248 (2019) doi:10.1016/j.jhep.2018.10.037
Bi L et al. The role of lipin-1 in the pathogenesis of alcoholic fatty liver. Alcohol Alcohol 50:146-51 (2015) doi:10.1093/alcalc/agu102
Ali H et al. Lipid peroxidation derived reactive aldehydes in alcoholic liver disease. Curr Opin Toxicol 13:110-117 (2019) doi:10.1016/j.cotox.2018.10.003
Yin H et al. Deletion of SIRT1 from hepatocytes in mice disrupts lipin-1 signaling and aggravates alcoholic fatty liver. Gastroenterology 146:801-11 (2014) doi:10.1053/j.gastro.2013.11.008
Stickel F and Hampe J. Genetic determinants of alcoholic liver disease. Gut 61:150-9 (2012) doi:10.1136/gutjnl-2011-301239
Yang CF et al. NOX4/ROS mediate ethanolinduced apoptosis via MAPK signal pathway in L02 cells. Int J Mol Med 41:2306-2316 (2018) doi:10.3892/ijmm.2018.3390
